# Icilin
KEGG compound C20171
Also called: AG 3-5

[Properties]
  Formula: C16H13N3O4
  Exact mass: 311.0906
  Mol weight: 311.29

[Pathways]
  Inflammatory mediator regulation of TRP channels (map04750)

[Cross-references]
  CAS: 36945-98-9
  PubChem: 163311914
  PDB-CCD: KX7[PDBj]
